Caption: Schematic representation of 17β-Estradiol induced estrogen receptor-alpha, -beta, and G-protein-coupled estrogen receptor signaling. Genomic pathway: (I) The E2/ER complex can bind to estrogen response elements (ERE) within the promoter of target genes or regulates gene transcription by interacting with other transcription factors (TF), e.g., AP-1 and Sp1. (II) In addition, E2/ER activate signaling transduction pathways, leading to phosphorylation of ER or other bound transcription factors modulating gene expression. In the non-genomic action: (III) E2-activated ER lead to rapid tissue responses via phosphorylation of cytosolic signaling cascades. (IV) GPER predominantly mediates rapid, non-genomic E2 signaling by the involvement of several kinases, ion channels, and second messengers. (V) GPER is also involved in gene expression regulation. (VI) E2 initiated cellular and mitochondrial ER/GPER genomic and non-genomic actions modulate mitochondrial respiration, ATP production, and ROS formation (indicated by red arrows). E2, 17β-estradiol; ER, estrogen receptor alpha and beta ERE, estrogen response element; TF, transcription factor; P, phosphorylation; GPER, G-protein-coupled estrogen receptor; Ca2+, calcium, PTP, permeability transition pore; MAPK, mitogen-activated protein kinases; PI3K/AKT, phosphoinositide 3-kinase-serin/threonine-specific kinase B; eNOS: endothelial nitric oxide synthase.
Paper: The Role of 17β-Estradiol and Estrogen Receptors in Regulation of Ca2+ Channels and Mitochondrial Function in Cardiomyocytes. Shokoufeh Mahmoodzadeh, et al. Front Endocrinol (Lausanne). 2019;10:310. PMC6529529, F1
Pathway figure: 17Beta-Estradiol induced estrogen receptor-alpha, -beta, and G-protein-coupled estrogen receptor signaling
